An enzyme class
Reactions measured:
- H2O + L-Cysteinylglycine <-> Glycine + L-Cysteine
- Glycine + R-S-Alanine <-> R-S-Alanylglycine
- H2O + L-Leucinyl-p-nitroanilide <-> L-Leucine + 4-Nitroaniline
- H2O + Phe-Phe <-> Phenylalanine
- H2O + Leu-Phe <-> Phenylalanine + Leucine
- H2O + Ala-Phe <-> Alanine + Phenylalanine
- H2O + Lys-Phe-Lys <-> Lysine + Phe-Lys
- H2O + Lys-Phe <-> Phenylalanine + Lysine
- H2O + Lys-Phe-(Gly)8 <-> Lysine + Phe-(Gly)8
- H2O + Lys-Phe-Ser <-> Lysine + Phe-Ser
- H2O + Lys-Phe-Gly <-> Lysine + Phe-Gly
- H2O + Lys-Phe-Leu <-> Lysine + Phe-Leu
- H2O + Lys-Phe-(Gly)6 <-> Lysine + Phe-(Gly)6
- H2O + Lys-Phe-(Gly)4 <-> Lysine + Phe-(Gly)4
- H2O + Lys-Phe-Tyr <-> Lysine + Phe-Tyr
- H2O + Lys-Phe-Glu <-> Lysine + Phe-Glu
- H2O + Arg-Phe <-> Phenylalanine + Arginine
- H2O + Lys-Phe-(Gly)2 <-> Lysine + Phe-(Gly)2
- H2O + L-Alanylglycine <-> Glycine + L-Alanine
- H2O + L-alpha-Aminobutyryl-glycine <-> Glycine + L-alpha-Aminobutyrate
- H2O + L-Cystinyl-bis-glycine <-> 2 Glycine + L-Cysteine
- H2O + L-Leucinamide <-> L-Leucine + NH3
- H2O + Leu-4-methylcoumaryl-7-amide <-> L-Leucine + 7-Amino-4-methylcoumarin
- H2O + Leu-p-nitroanilide <-> 4-Nitroaniline + Leucine
- H2O + Arg-4-methylcoumaryl-7-amide <-> L-Arginine + 7-Amino-4-methylcoumarin

EC 3.4.11.2, membrane alanyl aminopeptidase (SABIO-RK enzyme)
Other names: CD13; microsomal aminopeptidase; aminopeptidase M; aminopeptidase N; particle-bound aminopeptidase; amino-oligopeptidase; alanine aminopeptidase; membrane aminopeptidase I; pseudo leucine aminopeptidase; alanyl aminopeptidase; alanine-specific aminopeptidase; cysteinylglycine dipeptidase; cysteinylglycinase; L-alanine aminopeptidase
Class: Hydrolases > Acting on peptide bonds (peptide hydrolases) > Aminopeptidases